# LDLRAD4
Organism: Homo sapiens
Identifier: O15165
Protein name: Low-density lipoprotein receptor class A domain-containing protein 4

Regulation collected from pathway and interaction resources:
FOXP3 (Forkhead box protein P3) regulates transcription of LDLRAD4 [HTRIdb; PMID 20554955]
Binding partners, no direction known: NEDD4 [HINT, IntAct; PMID 33961781, 35044719]

Intercellular roles and location: cell surface, intracellular, transmembrane